C6orf47 (chromosome 6 open reading frame 47)
Signalling relations curated in SPIKE. Organism: Homo sapiens.

- Interacts with: ENO2 (IP) [PMID 16169070]